FAK-p120RasGAP-p190RhoGAP complex
Organism: Mus musculus
Source: CORUM 5.0

Subunits:
Ptk2
Rasa1
Rasgrf1